RNF182 (Homo sapiens): relations recorded in Comparative Toxicogenomics Database
Gene-to-gene relations here were derived automatically, often by joining two papers through a shared chemical. They need not mean that one gene acts on the other.

RNF182 has its expression controlled by NOG [PMID 27188386].
RNF182 is affected by (-)-epigallocatechin 3-gallate [PMID 22079256]; BKM120 [PMID 36139627]; aflatoxin B1 [PMID 27153756]; aldehyde [PMID 25014914]; all-trans-retinoic acid [PMID 21934132, 33167477]; benzo[a]pyrene [PMID 27901495]; benzo[a]pyrene diol epoxide I [PMID 19150397]; butanal [PMID 26079696]; dorsomorphin [PMID 27188386]; doxorubicin [PMID 30031762]; panobinostat [PMID 26272509, 27188386]; pentanal [PMID 26079696]; poly(ethylene glycol) [PMID 24888373]; potassium chromate [PMID 22079256]; propanal [PMID 26079696]; rotenone [PMID 29955902]; silicon dioxide [PMID 25895662]; sotorasib [PMID 36139627]; sulforaphane [PMID 31838189]; testosterone [PMID 33359661]; trametinib [PMID 36139627]; trichostatin A [PMID 24935251, 26272509, 27188386]; valproic acid [PMID 17292431, 19101580, 23179753, 24935251, 25979313, 27188386].